Possible Drosophila melanogaster genes, matched automatically to the figure's text: InR, Pten, Pdk1, S6k, tor, mTor, CAP, aa
Possible Homo sapiens genes, matched automatically to the figure's text: PTEN, PDK1, EIF4E

Caption: Model showing the possible relationship of dTOR with the insulin pathway. The unexpected finding that hypomorphic mutations of dTOR, but not null mutations of chico, strongly inhibit dS6K activity may be explained by a two-threshold model. The threshold for dS6K inactivation by dTOR is low, whereas that for dS6K inactivation by the Inr pathway is high. Thus, a low level of PI3K signaling from Inr may be sufficient for dS6K activation in the absence of Chico. Dashed arrow indicates indirect or unclear interaction. Solid arrow indicates direct interaction.
Paper: Genetic and biochemical characterization of dTOR, the Drosophila homolog of the target of rapamycin. Sean Oldham, et al. Genes Dev. 2000 Nov 1;14(21):2689-2694. PMC317036, F5
Pathway figure: Model showing the possible relationship of dTOR with the insulin pathway
